Organism: Streptococcus pneumoniae (strain P1031)

Sub-pathway: glycine from L-serine
Step 1 of 1: Serine hydroxymethyltransferase, gene glyA (SPP_1030), UniProt C1CKA2, EC 2.1.2.1
  (6R)-5,10-methylene-5,6,7,8-tetrahydrofolate + glycine + H2O = (6S)-5,6,7,8-tetrahydrofolate + L-serine [RHEA:15481]
  Cofactors: pyridoxal 5'-phosphate
  Location: Cytoplasm
  Function: Catalyzes the reversible interconversion of serine and glycine with tetrahydrofolate (THF) serving as the one-carbon carrier. This reaction serves as the major source of one-carbon groups required for the biosynthesis of purines, thymidylate, methionine, and other important biomolecules. Also exhibits THF-independent aldolase activity toward beta-hydroxyamino acids, producing glycine and aldehydes, via a retro-aldol mechanism.
  Evidence for the pathway: by sequence model

Pathway: glycine biosynthesis (amino-acid biosynthesis) in Streptococcus pneumoniae (strain P1031).
